Organism: Pseudomonas aeruginosa PAO1
Location: Cytoplasmic
General function: oxidation-reduction process
Specific function: oxidoreductase activity, acting on paired donors, with incorporation or reduction of molecular oxygen

Protein: hypothetical protein (PA2598)